Pathway: AMP biosynthesis via de novo pathway
Organism: Mycobacterium tuberculosis (strain CDC 1551 / Oshkosh)

Class: Purine metabolism

Sub-pathway: AMP from IMP
Step 1 of 2: Adenylosuccinate synthetase, gene purA (MT0373), UniProt P9WHN2, EC 6.3.4.4
  IMP + L-aspartate + GTP = N(6)-(1,2-dicarboxyethyl)-AMP + GDP + phosphate + 2 H(+) [RHEA:15753]
  Cofactors: Mg(2+)
  Location: Cytoplasm
  Function: Plays an important role in the de novo pathway of purine nucleotide biosynthesis. Catalyzes the first committed step in the biosynthesis of AMP from IMP.
  Evidence for the pathway: by sequence model
